# Ribosome-associated complex (RAC)
Organism: Rattus norvegicus
Source: CORUM 5.0

Subunits:
Dnajc2
Hspa14